Reaction: S-adenosyl-L-homocysteine (MNXM1102167) + 2'-hydroxy 3,6,7,3',4'-pentamethylquercetagetin (MNXM114583) + H(+) (MNXM1) = 2'-hydroxy 3,6,7,4'-tetramethylquercetagetin (MNXM114341) + S-adenosyl-L-methionine (MNXM1363767)
Mass and charge balanced.
Compounds:
- S-adenosyl-L-homocysteine (MNXM1102167; chebi:57856), C14H20N6O5S, charge 0, SMILES NC1=NC=NC2=C1N=CN2[C@@H]1O[C@H](CSCC[C@H]([NH3+])C(=O)[O-])[C@@H](O)[C@H]1O
- 2'-hydroxy 3,6,7,3',4'-pentamethylquercetagetin (MNXM114583; metacycM:CPD-14862), C20H20O9, charge 0, SMILES COC1=CC=C(C2=C(OC)C(=O)C3=C(O)C(OC)=C(OC)C=C3O2)C(O)=C1OC
- H(+) (MNXM1; mnx:PROTON), H, charge 1, SMILES [H+]
- 2'-hydroxy 3,6,7,4'-tetramethylquercetagetin (MNXM114341; metacycM:CPD-14861), C19H18O9, charge 0, SMILES COC1=CC=C(C2=C(OC)C(=O)C3=C(O)C(OC)=C(OC)C=C3O2)C(O)=C1O
- S-adenosyl-L-methionine (MNXM1363767; chebi:59789), C15H23N6O5S, charge 1, SMILES C[S+](CC[C@H]([NH3+])C(=O)[O-])C[C@H]1O[C@@H](N2C=NC3=C2N=CN=C3N)[C@H](O)[C@@H]1O

The same reaction in each source database:
- MetaCyc: S-adenosyl-L-methionine + 2'-hydroxy 3,6,7,4'-tetramethylquercetagetin => 2'-hydroxy 3,6,7,3',4'-pentamethylquercetagetin + S-adenosyl-L-homocysteine + H+
- ModelSEED: S-Adenosyl-L-methionine + 2'-hydroxy 3,6,7,4'-tetramethylquercetagetin = S-Adenosyl-homocysteine + H+ + 2'-hydroxy 3,6,7,3',4'-pentamethylquercetagetin

Names: 2'-hydroxy 3,6,7,4'-methylquercetagetin 3'-methyltransferase
EC numbers: 2.1.1
Source identifiers: MetaCyc RXN-13849, ModelSEED rxn48346
MetaNetX MNXR118352
